Ortholog: cation-transporting P-type ATPase J
KEGG ortholog K21887
Symbol: ctpJ, nmtA
EC: 7.2.2.-

## Functional classification
- KEGG Orthology (KO) > Not Included in Pathway or Brite > Unclassified: metabolism > Enzymes with EC numbers

## Genes in model organisms
- Mycobacterium tuberculosis H37Rv: ctpJ

## Cross-references
- COG: COG2217
- GO: 0019829
- TC: 3.A.3

## References
- Cavet JS et al. A nickel-cobalt-sensing ArsR-SmtB family repressor. Contributions of cytosol and effector binding sites to metal selectivity. J Biol Chem 277:38441-8 (2002) doi:10.1074/jbc.M207677200
- Kim HM et al. Regulation of a nickel-cobalt efflux system and nickel homeostasis in a soil actinobacterium Streptomyces coelicolor. Metallomics 7:702-9 (2015) doi:10.1039/c4mt00318g
